Regulon: Cobalamin regulon
Organism: Burkholderia phymatum STM815
Source: RegPrecise 3
Regulator type: RNA regulatory element
Size: 21 genes in 5 operons
Method: comparative genomics reconstruction; positions are relative to the first gene's start codon
Biological process: Cobalamin biosynthesis
Effector: Adenosylcobalamin
Regulator family: RF00174
Regulog: Cobalamin - Burkholderia

Regulated operons:
- cobG-cbiC-cbiL-cbiGH. Element: CATAATACCCGTTCG... at -266 (score 40.2). Genes: cobG (Bphy_3143): Cobalamin biosynthesis protein CobG; cbiC (Bphy_3144): Cobalt-precorrin-8x methylmutase (EC 5.4.1.2); cbiL (Bphy_3145): Cobalt-precorrin-2 C20-methyltransferase (EC 2.1.1.130); cbiGH (Bphy_3146): Cobalamin biosynthesis protein CbiG / Cobalt-precorrin-3b C17-methyltransferase.
- bglu_2g19320-cbtA. Element: GCAGTTTAGCGCGTA... at -191 (score 34.9). Genes: bglu_2g19320 (Bphy_3437): hypothetical protein; cbtA (Bphy_3436): Predicted cobalt transporter CbtA.
- cobW-cobN-chlI-chlD. Element: CTAAACTCGCACGCA... at -466 (score 30.5). Genes: cobW (Bphy_3153): CobW GTPase involved in cobalt insertion for B12 biosynthesis; cobN (Bphy_3152): CobN component of cobalt chelatase involved in B12 biosynthesis; chlI (Bphy_3151): ChlI component of cobalt chelatase involved in B12 biosynthesis; chlD (Bphy_3150): ChlD component of cobalt chelatase involved in B12 biosynthesis.
- btuB-btuC-btuD-cobT-cobS-cobC. Element: TCTACACTTGCGGCA... at -319 (score 41.5). Genes: btuB (Bphy_2213): Outer membrane vitamin B12 receptor BtuB; btuC (Bphy_2212): ABC-type cobalamin transport system, permease component; btuD (Bphy_2211): ABC-type cobalamin transport system, ATPase components; cobT (Bphy_2210): Nicotinate-nucleotide--dimethylbenzimidazole phosphoribosyltransferase (EC 2.4.2.21); cobS (Bphy_2209): Cobalamin-5-phosphate synthase CobS; cobC (Bphy_2208): Alpha-ribazole-5'-phosphate phosphatase (EC 3.1.3.73).
- cysG-cbiG-btuR-cbiA-bluB. Element: ATCGTATGCGCGCGT... at -444 (score 56.1). Genes: cysG (Bphy_3154): Uroporphyrinogen-III methyltransferase (EC 2.1.1.107); cbiG (Bphy_3155): Cobalamin biosynthesis protein CbiG; btuR (Bphy_3156): Cob(I)alamin adenosyltransferase (EC 2.5.1.17); cbiA (Bphy_3157): Cobyrinic acid A,C-diamide synthase; bluB (Bphy_3158): Cobalamin biosynthesis protein BluB @ 5,6-dimethylbenzimidazole synthase, flavin destructase family.
